Equation: 4-oxo-4-(pyridin-3-yl)butanal + NADP(+) + H2O = 4-oxo-4-(pyridin-3-yl)butanoate + NADPH + 2 H(+)
Left side:
- 4-oxo-4-(pyridin-3-yl)butanal: CHEBI:66879; formula C9H9NO2, charge 0; SMILES O=CCCC(=O)c1cccnc1
- NADP(+) [NADP(3−)]: CHEBI:58349; formula C21H25N7O17P3, charge -3; SMILES NC(=O)c1ccc[n+]([C@@H]2O[C@H](COP(=O)([O-])OP(=O)([O-])OC[C@H]3O[C@@H](n4cnc5c(N)ncnc54)[C@H](OP(=O)([O-])[O-])[C@@H]3O)[C@@H](O)[C@H]2O)c1
- H2O [water]: CHEBI:15377; formula H2O, charge 0; SMILES O
Right side:
- 4-oxo-4-(pyridin-3-yl)butanoate: CHEBI:66942; formula C9H8NO3, charge -1; SMILES O=C([O-])CCC(=O)c1cccnc1
- NADPH [NADPH(4−)]: CHEBI:57783; formula C21H26N7O17P3, charge -4; SMILES NC(=O)C1=CN([C@@H]2O[C@H](COP(=O)([O-])OP(=O)([O-])OC[C@H]3O[C@@H](n4cnc5c(N)ncnc54)[C@H](OP(=O)([O-])[O-])[C@@H]3O)[C@@H](O)[C@H]2O)C=CC1
- 2 x H(+) [hydron]: CHEBI:15378; formula H, charge 1; SMILES [H+]
Reaction SMILES (left to right): O=CCCC(=O)C1=CC=CN=C1.NC(=O)C1=CC=C[N+]([C@@H]2O[C@H](COP(=O)([O-])OP(=O)([O-])OC[C@H]3O[C@@H](N4C=NC5=C4N=CN=C5N)[C@H](OP(=O)([O-])[O-])[C@@H]3O)[C@@H](O)[C@H]2O)=C1.[H]O[H]>>O=C([O-])CCC(=O)C1=CC=CN=C1.NC(=O)C1=CN([C@@H]2O[C@H](COP(=O)([O-])OP(=O)([O-])OC[C@H]3O[C@@H](N4C=NC5=C4N=CN=C5N)[C@H](OP(=O)([O-])[O-])[C@@H]3O)[C@@H](O)[C@H]2O)C=CC1.[H+].[H+]
Status: approved, chemically balanced.
Specific form of: an aldehyde + NADP(+) + H2O = a carboxylate + NADPH + 2 H(+) (RHEA:11888)

Enzymes curated in Swiss-Prot (1 proteins, 1 organisms):
- Pseudomonas sp: ald (H8ZPX2; experimental; PMID:22267672)

Literature: PMID:22267672

Enzyme classification: EC 1.2.1.83, 3-succinoylsemialdehyde-pyridine dehydrogenase
Gene Ontology function: GO:0033721 aldehyde dehydrogenase (NADP+) activity
Cross-references: MetaCyc RXN-13089; KEGG R10105
Rhea entry RHEA:34215.
